Organism: Homo sapiens

Steps (the source gives no order; links and order are inferred where one step's product is used by another):

(1) Complex assembly
Inputs: Exportin + Ran/GTP
Outputs: Ran/GTP/Exportin
Takes place in: nucleus
Where:
  Ran/GTP = complex of Ran, gtp
  Ran/GTP/Exportin = complex of Ran, Exportin, gtp
Next: step 2, step 5, step 8, step 11

(2) Complex assembly
Inputs: Ran/GTP/Exportin + HDAC4
Outputs: Ran/GTP/Exportin/HDAC4
Takes place in: nucleus
Where:
  Ran/GTP/Exportin/HDAC4 = complex of Ran, HDAC4, Exportin, gtp
Next: step 3

(3) Transport
Inputs: Ran/GTP/Exportin/HDAC4 [nucleus]
Outputs: Ran/GTP/Exportin/HDAC4 [cytoplasm]
Catalysed by: NPC
Where:
  NPC = complex of NUP214, NUP153, NUP358 (RANBP2), NUP210, NUP62
Next: step 4

(4) Complex assembly
Inputs: SUMO-1 (SUMO1) + Ran/GTP/Exportin/HDAC4 [cytoplasm]
Outputs: SUMO1/HDAC4 [cytoplasm] + Ran/GTP/Exportin [cytoplasm]
Catalysed by: NUP358 (RANBP2)
Where:
  SUMO1/HDAC4 = complex of HDAC4, SUMO-1 (SUMO1)

(5) Complex assembly
Inputs: Ran/GTP/Exportin + MITR (HDAC9)
Outputs: Ran/GTP/Exportin/MITR
Takes place in: nucleus
Where:
  Ran/GTP/Exportin/MITR = complex of Ran, Exportin, MITR (HDAC9), gtp
Next: step 6

(6) Transport
Inputs: Ran/GTP/Exportin/MITR [nucleus]
Outputs: Ran/GTP/Exportin/MITR [cytoplasm]
Catalysed by: NPC
Next: step 7

(7) Complex assembly
Inputs: SUMO-1 (SUMO1) + Ran/GTP/Exportin/MITR [cytoplasm]
Outputs: Ran/GTP/Exportin [cytoplasm] + SUMO1/MITR [cytoplasm]
Catalysed by: NUP358 (RANBP2)
Where:
  SUMO1/MITR = complex of MITR (HDAC9), SUMO-1 (SUMO1)

(8) Complex assembly
Inputs: Ran/GTP/Exportin + HDAC6
Outputs: Ran/GTP/Exportin/HDAC6
Takes place in: nucleus
Where:
  Ran/GTP/Exportin/HDAC6 = complex of Ran, HDAC6, Exportin, gtp
Next: step 9

(9) Transport
Inputs: Ran/GTP/Exportin/HDAC6 [nucleus]
Outputs: Ran/GTP/Exportin/HDAC6 [cytoplasm]
Catalysed by: NPC
Next: step 10

(10) Complex assembly
Inputs: SUMO-1 (SUMO1) + Ran/GTP/Exportin/HDAC6 [cytoplasm]
Outputs: SUMO1/HDAC6 [cytoplasm] + Ran/GTP/Exportin [cytoplasm]
Catalysed by: NUP358 (RANBP2)
Where:
  SUMO1/HDAC6 = complex of HDAC6, SUMO-1 (SUMO1)

(11) Complex assembly
Inputs: Ran/GTP/Exportin + HDAC (HDAC1)
Outputs: Ran/GTP/Exportin/HDAC
Takes place in: nucleus
Where:
  Ran/GTP/Exportin/HDAC = complex of Ran, Exportin, gtp, HDAC (HDAC1)
Next: step 12

(12) Transport
Inputs: Ran/GTP/Exportin/HDAC [nucleus]
Outputs: Ran/GTP/Exportin/HDAC [cytoplasm]
Catalysed by: NPC
Next: step 13

(13) Complex assembly
Inputs: SUMO-1 (SUMO1) + Ran/GTP/Exportin/HDAC [cytoplasm]
Outputs: Ran/GTP/Exportin [cytoplasm] + SUMO1/HDAC [cytoplasm]
Catalysed by: NUP358 (RANBP2)
Where:
  SUMO1/HDAC = complex of HDAC (HDAC1), SUMO-1 (SUMO1)

(14) Complex assembly
Inputs: SUMO-1 (SUMO1) + MDM2
Outputs: MDM2/SUMO1
Takes place in: nucleus
Catalysed by: NUP358 (RANBP2)
Where:
  MDM2/SUMO1 = complex of SUMO-1 (SUMO1), MDM2
Next: step 15, step 16

(15) Complex assembly
Inputs: MDM2/SUMO1 + SUMO-1 (SUMO1)
Outputs: MDM2/SUMO1/SUMO1
Takes place in: nucleus
Catalysed by: PIASxBeta (PIAS2)
Where:
  MDM2/SUMO1/SUMO1 = complex of 2 SUMO-1 (SUMO1), MDM2

(16) Complex assembly
Inputs: MDM2/SUMO1 + SUMO-1 (SUMO1)
Outputs: MDM2/SUMO1/SUMO1
Takes place in: nucleus
Catalysed by: PIAS1

(17) Complex assembly
Inputs: Ran/GTP/Exportin
Outputs: Ran/GTP + Exportin
Takes place in: cytoplasm

Genes (14): HDAC1, HDAC4, HDAC6, HDAC9, MDM2, NUP153, NUP210, NUP214, NUP62, PIAS1, PIAS2, RAN, RANBP2, SUMO1

These steps make up the pathway: sumoylation by ranbp2 regulates transcriptional repression
BioCarta (as imported by the Pathway Interaction Database) ranbp2pathway2